A biosynthetic gene cluster
Organism: Trichormus variabilis ATCC 29413 (NCBI taxon 240292)
Biosynthetic class: NRPS, Type I (thioesterases Ava_3855 (Type I))
Locus: CP000117.1, positions 4798900-4805360. Evidence linking the locus to the compound: Enzymatic assays; Heterologous expression
Annotation: completeness complete, quality questionable.

Genes, in cluster order
- Ava_3855 (ABA23460.1): Amino acid adenylation. predicted role: biosynthetic; domain order AMP-binding - PCP; EC 5.1.1.11
- Ava_3856 (ABA23461.1): ATP-grasp enzyme-like protein. predicted role: biosynthetic; domains ATP-grasp_3
- Ava_3857 (ABA23462.1): O-methyltransferase, family 3. predicted role: biosynthetic; domains Methyltransf_3; EC 2.1.1.104
- Ava_3858 (ABA23463.1): 3-dehydroquinate synthase. predicted role: biosynthetic; domains DHQ_synthase; EC 4.2.3.4

Assembly line
Module 0 on Ava_3855 (NRPS type1): adenylation selecting serine [Activity assay]

References: PMID 20813918

This cluster makes shinorine, 4-deoxygadusol, mycosporine glycine (MIBiG BGC0000427).

Compounds
- shinorine: C13H20N2O8, 332.1220 Da; SMILES O[C@](CC(NCC(O)=O)=C/1OC)(CO)CC1=N/[C@@H](CO)C(O)=O; bioactivity: UV protective
- 4-deoxygadusol: C8H12O5, 188.0685 Da; SMILES OC1=C(OC)C(C[C@](O)(CO)C1)=O; bioactivity: antioxidant, UV protective
- mycosporine glycine: C10H15NO6, 245.0899 Da; SMILES O=C1C(OC)=C(NCC(O)=O)C[C@@](O)(CO)C1; bioactivity: UV protective